MNXR171442: (R)-3-(aryl)lactoyl-CoA hydro-lyase

Reaction: (E)-4-coumaroyl-CoA + H2O = (R)-3-(4-hydroxyphenyl)lactoyl-CoA
Mass and charge balanced.
Compounds:
- (E)-4-coumaroyl-CoA (MNXM1363816; chebi:85008), C30H38N7O18P3S, charge -4, SMILES CC(C)(COP(=O)([O-])OP(=O)([O-])OC[C@H]1O[C@@H](N2C=NC3=C2N=CN=C3N)[C@H](O)[C@@H]1OP(=O)([O-])[O-])[C@@H](O)C(=O)NCCC(=O)NCCSC(=O)/C=C/C1=CC=C(O)C=C1
- H2O (WATER; mnx:WATER), H2O, charge 0, SMILES [H]O[H]
- (R)-3-(4-hydroxyphenyl)lactoyl-CoA (MNXM746929; chebi:143007), C30H40N7O19P3S, charge -4, SMILES CC(C)(COP(=O)([O-])OP(=O)([O-])OC[C@H]1O[C@@H](N2C=NC3=C2N=CN=C3N)[C@H](O)[C@@H]1OP(=O)([O-])[O-])[C@@H](O)C(=O)NCCC(=O)NCCSC(=O)[C@H](O)CC1=CC=C(O)C=C1
EC numbers: 4.2.1.175 ((R)-3-(aryl)lactoyl-CoA dehydratase)

The same reaction in each source database:
- KEGG R12488 ((R)-3-(aryl)lactoyl-CoA hydro-lyase): (R)-3-(4-Hydroxyphenyl)lactoyl-CoA <=> p-Coumaroyl-CoA + H2O
- MetaCyc RXN-19898: (R)-3-(4-hydroxyphenyl)lactoyl-CoA => (E)-4-coumaroyl-CoA + H2O
- Rhea 60108: (R)-3-(4-hydroxyphenyl)lactoyl-CoA = (E)-4-coumaroyl-CoA + H2O
- ModelSEED rxn44705: (R)-3-(4-hydroxyphenyl)lactoyl-CoA = H2O + 4-Coumaroyl-CoA
